Taar8c (MGI:MGI:3527452)
Organism: Mus musculus
Type: Gene Ontology causal activity model

Annotated activities:
- Taar8c has G protein-coupled amine receptor activity [PMID 15718104]
- Taar8c acts causally upstream of or within G protein-coupled receptor signaling pathway [PMID 15718104]
Other statements:
- Taar8c (located in membrane) [PMID 15718104]